# Kallikrein-2 (KLK2) (Kallikrein-2, KLK2, UniProt P20151)

Organism: Homo sapiens
EC: 3.4.21.35

## Reactions it takes part in
Tumor necrosis factor receptor superfamily member 16 (NGFR) + Beta-nerve growth factor + Kallikrein-2 (KLK2) + Dolichol phosphate-mannose biosynthesis regulatory protein (DPM2) => [NGF-NGFR complex:DPM2-KLK2-NGF complex:Tumor necrosis factor receptor superfamily member 16 (NGFR):1-phosphatidylinositol 4,5-bisphosphate phosphodiesterase gamma-1 (PLCG1):Lysophosphatidic acid receptor 4]
DPM2-KLK2-NGF-NGFR complex + Tumor necrosis factor receptor superfamily member 16 (NGFR) + 1-phosphatidylinositol 4,5-bisphosphate phosphodiesterase gamma-1 (PLCG1) + Lysophosphatidic acid receptor 4 => [DPM2-KLK2-NGF-NGFR complex:Dolichol phosphate-mannose biosynthesis regulatory protein (DPM2):Kallikrein-2 (KLK2):Beta-nerve growth factor:Tumor necrosis factor receptor superfamily member 16 (NGFR):1-phosphatidylinositol 4,5-bisphosphate phosphodiesterase gamma-1 (PLCG1):Lysophosphatidic acid receptor 4]
[DPM2-KLK2-NGF-NGFR complex:Dolichol phosphate-mannose biosynthesis regulatory protein (DPM2):Kallikrein-2 (KLK2):Beta-nerve growth factor:Tumor necrosis factor receptor superfamily member 16 (NGFR):1-phosphatidylinositol 4,5-bisphosphate phosphodiesterase gamma-1 (PLCG1):Lysophosphatidic acid receptor 4] + Water => PIP2

## Function
Glandular kallikreins cleave Met-Lys and Arg-Ser bonds in kininogen to release Lys-bradykinin.